COQ9 (coenzyme Q9 homolog (S. cerevisiae))
Signalling relations curated in SPIKE. Organism: Homo sapiens.

Interacts with: ACTL6B (Y2H) [PMID 16169070]; ANO8 (Y2H) [PMID 16169070]